Automatic matches of the figure's words to Homo sapiens gene names (unchecked): VAPA, OSBP, IFITM3, CH25H, LDLR
Automatic matches of the figure's words to Mus musculus gene names (unchecked): Vapa, Osbp, Ifitm3, Ch25h, Ldlr

Caption: In macrophages, interferon (IFN)-β induces several gene products (miR-342-5p, cholesterol-25-hydroxylase [Ch25h], viperin, interferon-induced transmembrane protein 3 [Ifitm3]) that inhibit virus by depleting cholesterol [CHOL] and isoprenoids required for viral gene expression in the replication organelle, and/or by reprogramming intracellular cholesterol trafficking. miR-342-5p suppresses the mevalonic acid synthesis pathway (depicted as multiple steps from acetyl-CoA to CHOL) through repressing SREBP2 and pathway enzymes. Ch25h-derived 25-hydroxycholesterol (25HC) inhibits SREBP2 activation, OSBP1-dependent cholesterol delivery to the replication organelle, and, along with Ifitm3, also blocks viral fusion/entry. Ch25h can also directly inhibit the HCV NS5A protein. Viperin impairs viral budding through altering raft lipids. IFNβ-induced depletion of newly synthesized cholesterol in the ER de-represses stimulator of IFN genes (STING), inducing IFNβ production. Enteroviruses promote clathrin-mediated endocytosis (CME) of cholesterol to the replication organelle, a pathway that can also be promoted by SREBP2-supported, LDLR-dependent uptake of extracellular cholesterol. ER = endoplasmic reticulum; HCV = Hepatitis C Virus; Ifnar = IFNα/β receptor; LDLR = low density lipoprotein receptor; OSBP = oxysterol binding protein; SREBP = sterol response element binding protein; VAPA = vesicle-associated membrane protein-associated protein A.
Paper: The intracellular cholesterol landscape: dynamic integrator of the immune response. Michael B. Fessler. Trends Immunol. ;37(12):819-830. PMC5135597, F1
Pathway figure: Intracellular cholesterol landscape: dynamic integrator of the immune response
